Intraset concordancy and transcriptome-proteome discordancy of gene products related to protein translation, OxP, and chaperone proteins
Multi-omics Comparative Analysis Reveals Multiple Layers of Host Signaling Pathway Regulation by the Gut Microbiota. Nathan P. Manes, et al. mSystems. 2017 Sep-Oct;2(5):e00107-17. PMC5655592, F4

Intraset concordancy and transcriptome-proteome discordancy of gene products related to protein translation, OxP, and chaperone proteins. (A) The eIF and RP complexes displayed significant intraset concordancy (Pc [transcriptome] = 8.9E−16) and transcriptome-proteome discordancy (cyan outlines). (B) The OxP pathway also displayed significant intraset concordancy [qe (transcriptome, up) = 3.4E−6, Pc[transcriptome] = 9.3E−10] and transcriptome-proteome discordancy (cyan outlines). (C) All of the following categories of transcriptome and proteome data related to the four annotations were analyzed: eIFs, the 40S ribosomal complex (RPS), the 60S ribosomal complex (RPL), and the OxP pathway. Each triangle depicts a microarray probe (transcriptome [Trans.] data subset) or a protein group (quantified nonredundantly; proteome [Prot.] data subset). Red and blue triangles depict significantly increased and decreased gene products, respectively (gray triangles = not significantly affected). The lines indicate each median and interquartile range. Each binomial test either used all of the data or was restricted to just the significantly affected data, as indicated. n/a, not applicable. (D) A protein-protein interaction network was prepared using all of the chaperones (rectangles) and cochaperones (ovals) that were significantly affected by germ status within the proteome data subset, and the intraset concordance was significant (Pc = 6.1E−5). Also included are the E3 ubiquitin ligases (yellow hexagons) that have been reported to associate with chaperones and typically target misfolded/unfolded proteins. Edge weight data depict the protein-protein interaction confidence (increasing weight values depict low, medium, high, and very high confidence). (E) Summary of the effects on the GF mouse intestine. The decrease in immune cell populations was reported previously by Morgun et al. ().

Automatic matches of the figure's words to Homo sapiens gene names (unchecked): RPS12, RPS16, RPL27, RPL30, RPS13, REL, RPSA, RPL17, PLAT, RPL4, RPS10, EIF4E, RPL24, RPL39, TRA, MT-CO2, SDHB, SDHD, AR, DNAJC2, TRIM21, PDIA6, CANX, HSP90AB1, HSPA2, ERP44, ZNRF4
